EC 1.14.13.61: 2-hydroxyquinoline 8-monooxygenase

Reaction catalysed:
- quinolin-2-ol + NADH + O2 + H(+) = quinoline-2,8-diol + NAD(+) + H2O
Other names: 2-oxo-1,2-dihydroquinoline 8-monooxygenase
Comments:
- Quinolin-2-ol exists largely as the quinolin-2(1H)-one tautomer.
Class: Oxidoreductases (EC 1.-.-.-) > Acting on paired donors, with incorporation or reduction of molecular oxygen. The oxygen incorporated need not be derived from O2 (EC 1.14.-.-) > With NADH or NADPH as one donor, and incorporation of one atom of oxygen (EC 1.14.13.-)
Rhea reactions: quinolin-2-ol + NADH + O2 + H(+) = quinoline-2,8-diol + NAD(+) + H2O (RHEA:22080)
